1,2-diacyl-sn-glycerol 3-phosphate (cpd11422) in ModelSEED biochemistry

formula C5H5O8PR2, charge -2, mass 227.0; SMILES *C(=O)OCC(COP(=O)([O-])[O-])OC(*)=O

Synonyms: 3-sn-Phosphatidate; Phosphatidate; Phosphatidic acid; diacylglycerol 3-phosphate; phosphatidate; phosphatidate (E.coli)

KEGG C00416; BiGG pa_EC

Formed in:
- 0.1 Palmitoyl-CoA + 0.03 strcoa + 0.03 Myristoyl-CoA + 0.01 1ag3p_BS + 0.07 fa11coa + 0.17 fa12coa + 0.01 fa1coa + 0.2 fa3coa + 0.34 fa4coa + 0.05 fa6coa <=> CoA + 0.01 1,2-diacyl-sn-glycerol 3-phosphate (rxn05254, EC 2.3.1.51)
- H2O + Lecithin <=> H+ + Choline + 1,2-diacyl-sn-glycerol 3-phosphate (rxn05963, EC 3.1.4.4)
- H2O + CDP-diacylglycerol <=> CMP + 2 H+ + 1,2-diacyl-sn-glycerol 3-phosphate (rxn06041, EC 3.6.1.26)
- H2O + Phosphatidylethanolamine <=> H+ + Aminoethanol + 1,2-diacyl-sn-glycerol 3-phosphate (rxn06086, EC 3.1.4.4)
- ATP + 1,2-Diacyl-sn-glycerol <=> ADP + H+ + 1,2-diacyl-sn-glycerol 3-phosphate (rxn06139, EC 2.7.1.107)
- Acyl-CoA + 2-Acyl-sn-glycerol 3-phosphate <=> CoA + 1,2-diacyl-sn-glycerol 3-phosphate (rxn06141, EC 2.3.1.52)
- 1-Acyl-sn-glycerol 3-phosphate + Dehydroacyl-CoA <=> CoA + 1,2-diacyl-sn-glycerol 3-phosphate (rxn06235, EC 2.3.1.51)
- H2O + Glycoprotein phosphatidylinositol <=> Glycoprotein inositol + 1,2-diacyl-sn-glycerol 3-phosphate (rxn06604, EC 3.1.4.50)
- H2O <=> 1,2-diacyl-sn-glycerol 3-phosphate (rxn07123, EC 3.1.4.50)
- H2O + D-Glucosaminylphosphatidylinositol <=> 2 H+ + 6-(alpha-D-Glucosaminyl)-1D-myo-inositol + 1,2-diacyl-sn-glycerol 3-phosphate (rxn07269, EC 3.1.4.50)
- ATP + 0.01 1,2-Diacyl-sn-glycerol <=> ADP + H+ + 0.01 1,2-diacyl-sn-glycerol 3-phosphate (rxn10018, EC 2.7.1.107)
- Glycerol-3-phosphate + 0.04 Myristoyl-ACP + Octadecenoyl-ACP + 0.14 Hexadecenoyl-ACP + 0.72 Palmitoyl-ACP + 0.1 Tetradecenoyl-ACP <=> 1,2-diacyl-sn-glycerol 3-phosphate + 2 ACP (rxn10109)
- 0.1 Palmitoyl-CoA + 0.03 strcoa + 0.03 Myristoyl-CoA + 0.01 1ag3p_BS + 0.07 Iso-C17:0 CoA + 0.17 Anteiso-C17:0 CoA + 0.01 Iso-C14:0 CoA + 0.2 Iso-C15:0 CoA + 0.34 Anteiso-C15:0 CoA + 0.05 Iso-C16:0 CoA <=> CoA + 0.01 1,2-diacyl-sn-glycerol 3-phosphate (rxn10403, EC 2.3.1.51)
- Glycerol-3-phosphate + 0.1825 Myristoyl-ACP + 0.5883 hexadecanoyl-acp + 0.8718 Octadecenoyl-ACP + 0.0231 Stearoyl-[acyl-carrier protein] + 0.0121 tetradecenoyl-[acyl-carrier protein] + 0.0539 hexadecenoyl-[acyl-carrier protein] + 0.2682 11,12-methylene-octadecanoyl-[acyl-carrier protein] <=> 1,2-diacyl-sn-glycerol 3-phosphate + 2 ACP (rxn11353)
- 1-Acyl-sn-glycerol 3-phosphate + generic acyl-acp for phospholipids <=> 1,2-diacyl-sn-glycerol 3-phosphate + ACP (rxn12337)
- 1-Acyl-sn-glycerol 3-phosphate + generic acyl-acp for triacylglycerols <=> 1,2-diacyl-sn-glycerol 3-phosphate + ACP (rxn12341)
- H2O + diacylglycerol-pyrophosphate <=> Phosphate + 2 H+ + 1,2-diacyl-sn-glycerol 3-phosphate (rxn13024)
- 1,2-diacyl-sn-glycerol 3-phosphate [inside] <=> 1,2-diacyl-sn-glycerol 3-phosphate [outside] (rxn13123)
- Glycerol-3-phosphate + 0.25 Octadecenoyl-ACP + 0.38 Hexadecenoyl-ACP + 0.02 Octadecanoyl-ACP + 0.13 Palmitoyl-ACP + 0.13 Iso-C17:0 ACP + 0.07 Iso-C13:0 ACP + 0.12 Iso-C14:0 ACP + 0.33 iso-C15:0 ACP + 0.15 Iso-C16:0 ACP + 0.03 heptadecanoyl-ACP (n-C17:0ACP) + 0.25 heptadecenoyl ACP (C17:1ACP) + 0.02 pentadecanoyl-ACP (n-C15:0ACP) + 0.12 pentadecenoyl-ACP (C15:1ACP) <=> 1,2-diacyl-sn-glycerol 3-phosphate + 2 ACP (rxn13736)
- 0.5 Glycerol-3-phosphate + 0.13 Hexadecenoyl-ACP + 0.03 Octadecanoyl-ACP + 0.33 Palmitoyl-ACP + 0.51 trans-octadec-2-enoyl-[acyl-carrier protein] <=> 0.01 1,2-diacyl-sn-glycerol 3-phosphate + ACP (rxn13785)
- 1-Acyl-sn-glycerol 3-phosphate + Acyl-[acyl-carrier protein] <=> 1,2-diacyl-sn-glycerol 3-phosphate + ACP (rxn14402, EC 2.3.1.51)
- H2O + 1,2-Diacyl-sn-glycerol 3-diphosphate <=> Phosphate + 2 H+ + 1,2-diacyl-sn-glycerol 3-phosphate (rxn16488, EC 3.1.3.81)
- CTP + 1,2-Diacyl-sn-glycerol <=> H+ + CDP + 1,2-diacyl-sn-glycerol 3-phosphate (rxn16789, EC 2.7.1.174)
- ATP + 1,2-Diacyl-sn-glycerol <=> ADP + H+ + 1,2-diacyl-sn-glycerol 3-phosphate (rxn39331)
- H2O + (GlcN)1(Ino-P)1 <=> 1,2-diacyl-sn-glycerol 3-phosphate + 6-(alpha-D-glucosaminyl)-1D-myo-inositol (rxn39735)
Consumed in:
- H2O + 0.01 1,2-diacyl-sn-glycerol 3-phosphate <=> Phosphate + 0.01 1,2-Diacyl-sn-glycerol (rxn05270)
- CTP + H+ + 0.01 1,2-diacyl-sn-glycerol 3-phosphate <=> PPi + 0.01 CDP-diacylglycerol (rxn05272, EC 2.7.7.41)
- CTP + H+ + 1,2-diacyl-sn-glycerol 3-phosphate <=> PPi + CDP-diacylglycerol (rxn06043, EC 2.7.7.41)
- H2O + 1,2-diacyl-sn-glycerol 3-phosphate <=> Phosphate + 1,2-Diacyl-sn-glycerol (rxn06138, EC 3.1.3.4, 3.1.3.81)
- CoA + 2 H+ + 1,2-diacyl-sn-glycerol 3-phosphate <=> 1-Acyl-sn-glycerol 3-phosphate + Acyl-CoA (rxn06140, EC 2.3.1.51)
- CTP + H+ + 0.02 1,2-diacyl-sn-glycerol 3-phosphate <=> PPi + 0.02 CDP-diacylglycerol (rxn13889)
- H2O + 1,2-diacyl-sn-glycerol 3-phosphate <=> Phosphate + 1,2-Diacyl-sn-glycerol (rxn39330)